Reaction: 1,2-Diacyl-sn-glycerol(14:0/20:5(5Z,8Z,11Z,14Z,17Z)) + Phosphatidylethanolamine(14:0/18:2(9Z,12Z)) = Triacylglycerol (14:0/20:5(5Z,8Z,11Z,14Z,17Z)/18:2(9Z,12Z)) + 1-tetradecanoyl-sn-glycero-3-phosphoethanolamine
Not balanced or not checked.
Compounds:
- 1,2-Diacyl-sn-glycerol(14:0/20:5(5Z,8Z,11Z,14Z,17Z)) (MNXM1091508; biggM:12dgr140205n3)
- Phosphatidylethanolamine(14:0/18:2(9Z,12Z)) (MNXM1093839; biggM:pe140182n6)
- Triacylglycerol (14:0/20:5(5Z,8Z,11Z,14Z,17Z)/18:2(9Z,12Z)) (MNXM1094166; biggM:tag140205n3182n6)
- 1-tetradecanoyl-sn-glycero-3-phosphoethanolamine (MNXM1369092; chebi:84299), C19H40NO7P, charge 0, SMILES CCCCCCCCCCCCCC(=O)OC[C@@H](O)COP(=O)([O-])OCC[NH3+]

The same reaction in each source database:
- BiGG: 1-Acyl-sn-glycero-3-phosphoethanolamine (n-C14:0) + Triacylglycerol (14:0/20:5(5Z,8Z,11Z,14Z,17Z)/18:2(9Z,12Z)) = 1,2-Diacyl-sn-glycerol(14:0/20:5(5Z,8Z,11Z,14Z,17Z)) + Phosphatidylethanolamine(14:0/18:2(9Z,12Z))

Names: Phospholipid: diacylglycerol acyltransferase (14:0/20:5(5Z,8Z,11Z,14Z,17Z)/18:2(9Z,12Z))

Source identifiers: BiGG PLDAGAT_MYRS_EPA_LNA_PE_9_c
MetaNetX MNXR161691
